AMP biosynthesis via salvage pathway in Salmonella paratyphi A (strain AKU_12601)

Class: Purine metabolism

Sub-pathway: AMP from ADP
Step 1 of 1: Adenylate kinase, gene adk (SSPA2077), UniProt B5BD44, EC 2.7.4.3
  AMP + ATP = 2 ADP [RHEA:12973]
  Location: Cytoplasm
  Evidence for the pathway: by sequence model

Sub-pathway: AMP from adenine
Step 1 of 1: Adenine phosphoribosyltransferase, gene apt (SSPA2082), UniProt B5BD49, EC 2.4.2.7
  AMP + diphosphate = 5-phospho-alpha-D-ribose 1-diphosphate + adenine [RHEA:16609]
  Location: Cytoplasm
  Function: Catalyzes a salvage reaction resulting in the formation of AMP, that is energically less costly than de novo synthesis.
  Evidence for the pathway: by sequence model
